PRMT1: innate immunity interactions
Curated in InnateDB. Organism: Homo sapiens.

- CXCL10 interacts with PRMT1 (physical association; CXCL10 dna). chromatin immunoprecipitation assays, epithelial cell, cervical cancer cell line, PMID 19136629
- CXCL9 interacts with PRMT1 (physical association; CXCL9 dna). chromatin immunoprecipitation assays, epithelial cell, cervical cancer cell line, PMID 19136629
- IFNAR1 interacts with PRMT1 (physical association). two hybrid, PMID 9029147; coimmunoprecipitation, B cell, plasmacytoma cell line, PMID 9029147; anti bait coimmunoprecipitation, myeloma cell line, PMID 9029147
- Methylation reaction involving PIAS1 and PRMT1 (methylation reaction; PRMT1 as enzyme, PIAS1 as enzyme target). enzymatic study, PMID 19136629
- PIAS1 interacts with PRMT1 (physical association). pull down, embryonic kidney cell line, PMID 19136629; anti bait coimmunoprecipitation, epithelial cell, cervical cancer cell line, PMID 19136629; affinity chromatography technology, PMID 19136629
- PRMT1 interacts with CDK2 (physical association). coimmunoprecipitation, embryonic stem cell line, PMID 21319273; affinity chromatography technology, PMID 21319273
- PRMT1 interacts with GBP1 (physical association; GBP1 dna). chromatin immunoprecipitation assays, fibrosarcoma cell line, PMID 19136629
- SUZ12 interacts with PRMT1 (physical association). anti bait coimmunoprecipitation, epithelial cell, prostate gland, PMID 24457600; affinity chromatography technology, PMID 24457600
- TRAF6 interacts with PRMT1 (physical association). anti bait coimmunoprecipitation, epithelial cell, hepatoma cell line, PMID 26221041